Regulator: NANOGP8
Type: protein
Organism: Homo sapiens
Identifier: Q6NSW7
Protein name: Homeobox protein NANOGP8

Targets:
NANOGP8 represses the expression of BMP5 by transcriptional regulation (indirect). PMID 23839044
NANOGP8 represses the expression of FGFR2 by transcriptional regulation (indirect). PMID 23839044
NANOGP8 represses the expression of JUN by transcriptional regulation (indirect). PMID 23839044
NANOGP8 represses the expression of KDM3A by transcriptional regulation (indirect). PMID 23918801